20 (S)-ginsenoside Rh2 inhibits colorectal cancer cell growth by suppressing the Axl signaling pathway in vitro and in vivo
PMC9120647

Possible Homo sapiens genes, matched automatically to the figure's text: AXL, SRC, MTOR, GSK3B, CCND1
